Relations of Homo sapiens CD70 in Comparative Toxicogenomics Database, through Pathway Commons
Pathway Commons computed the links between genes from records about chemicals. Many just mean that two genes share a chemical or a treatment in the cited papers.

CD70 has its expression controlled by BRAF [PMID 26828592]; IFNG [PMID 37436718]; PPARA [PMID 19710929].
CD70 is affected by 17beta-estradiol [PMID 23373633]; 2-(2-amino-3-methoxyphenyl)chromen-4-one [PMID 26828592]; 3-chloropropane-1,2-diol [PMID 28070108]; 4,4'-sulfonyldiphenol [PMID 33312107]; 5-aza-2'-deoxycytidine [PMID 23300844]; Arsenic Trioxide [PMID 15761015, 17530438, 19730151]; FREE Fe [PMID 20368581]; Iron [PMID 20368581]; N(alpha)-methyl-L-tryptophan [PMID 31054353]; Rosiglitazone [PMID 25572481]; S-(1,2-dichlorovinyl)-L-cysteine [PMID 35811015]; U0126 [PMID 26828592]; aflatoxin B1 [PMID 20106945, 30157460, 32234424]; aldehyde [PMID 25014914]; all-trans-retinoic acid [PMID 15894607]; aripiprazole [PMID 31476115]; aristolochic acid A [PMID 33212167]; benzo[a]pyrene [PMID 19181443, 20064835, 27901495, 32234424]; bisphenol A [PMID 29275510, 30816183, 31601247, 32528016, 33312107]; bisphenol F [PMID 33312107]; butanal [PMID 26079696]; cisplatin [PMID 23300844]; cyclosporin A [PMID 22147139]; diallyl trisulfide [PMID 34995734]; disodium selenite [PMID 16705456, 18175754].
CD70 is affected by diuron [PMID 35967413]; doxorubicin [PMID 29803840]; entinostat [PMID 27188386]; ethyl methanesulfonate [PMID 23649840]; fonofos [PMID 22847954]; formaldehyde [PMID 23649840]; fulvestrant [PMID 31601247]; irinotecan [PMID 15956246]; ivermectin [PMID 32959892]; lead(0) [PMID 37436718]; lipopolysaccharide [PMID 35811015]; methyl methanesulfonate [PMID 23649840]; ozone [PMID 31476115]; paracetamol [PMID 29067470]; paraquat [PMID 18836921]; parathion [PMID 22847954]; pentanal [PMID 26079696]; pinostrobin [PMID 37777166]; pirinixic acid [PMID 19710929]; propanal [PMID 26079696]; silicon dioxide [PMID 23806026]; sodium arsenite [PMID 28595984, 29301061, 34032870]; sulforaphane [PMID 31838189]; temozolomide [PMID 31758290]; terbufos [PMID 22847954].
CD70 is affected by thapsigargin [PMID 29453283]; triclosan [PMID 20507366]; triphenyltin analog [PMID 31634547]; valproic acid [PMID 25979313, 29154799]; vemurafenib [PMID 26828592].